Reaction: H2O + NADP+ + 2-Hydroxy-5-carboxymethylmuconate semialdehyde <-> H+ + NADPH + 5-Carboxymethyl-2-hydroxymuconate (SABIO-RK)